One subsystem of Recon3D, a genome-scale metabolic model of Homo sapiens, version 3.01: 1146 reactions and 94 genes (part 3 of 8).

- NADP+ + Myristoyl Coenzyme A <-> H+ + NADPH + (2E)-Tetradecenoyl Coenzyme A in the mitochondrion. Trans-Tetradec-2-Enoyl Coenzyme A Reductase (EC 1.3.1.38), encoded by PECR or MECR. PMID 12654921.
- H2O + (2E)-Tetradecenoyl Coenzyme A -> (S)-3-Hydroxytetradecanoyl Coenzyme A in the mitochondrion. (S)-3-Hydroxytetradecanoyl Coenzyme A Hydro-Lyase (EC 4.2.1.17), encoded by HADHA and EHHADH and ECHS1. PMID 8012501, 8188243.
- NAD+ + (S)-3-Hydroxytetradecanoyl Coenzyme A -> H+ + NADH + 3-Oxotetradecanoyl Coenzyme A in the mitochondrion. (S)-3-Hydroxytetradecanoyl Coenzyme A:NAD+ Oxidoreductase (EC 1.1.1.35), encoded by HADHA and EHHADH and HADH. PMID 10231530, 10329704, 1550553, 1651711, 7150615, 8188243, 8687463, 9553139.
- CoA + 3-Oxotetradecanoyl Coenzyme A -> Acetyl Coenzyme A + Lauroyl Coenzyme A in the mitochondrion. Lauroyl Coenzyme A:Acetyl Coenzyme A C-Acyltransferase (EC 2.3.1.16), encoded by (ACAA2 and HADHB) or (HADHB and ACAA1). PMID 1121274, 1679347, 3194209, 6378901, 8241273.
- NADP+ + Lauroyl Coenzyme A <-> H+ + NADPH + Trans-Dodec-2-Enoyl Coenzyme A in the mitochondrion. Trans-Dodec-2-Enoyl Coenzyme A Reductase (EC 1.3.1.38), encoded by PECR or MECR. PMID 12654921.
- Trans-Dodec-2-Enoyl Coenzyme A <-> Cis-Dodec-3-Enoyl Coenzyme A in the mitochondrion. Dodecenoyl-Coenzyme A Delta Isomerase (EC 5.3.3.8), encoded by ECI1 or ECI2. PMID 15351645.
- (S)-3-Hydroxydodecanoyl Coenzyme A <-> H2O + Trans-Dodec-2-Enoyl Coenzyme A in the mitochondrion. (S)-3-Hydroxydodecanoyl Coenzyme A Hydro-Lyase (EC 4.2.1.17), encoded by HADHA and EHHADH and ECHS1. PMID 8012501, 8188243.
- Trans-Dodec-2-Enoyl Coenzyme A <-> Cis-Laur-5-Enoyl Coenzyme A in the mitochondrion. Dodecenoyl Coenzyme A Isomerase (EC 5.3.3.8, 5.3.3.-), encoded by ECH1 or ECI1 or ECI2. PMID 8486162. KEGG R04100.
- Ubiquinone-10 + Lauroyl Coenzyme A -> Ubiquinol-10 + Trans-Dodec-2-Enoyl Coenzyme A in the mitochondrion. Acyl-CoA Oxidase (EC 1.3.3.6), encoded by ACOX3 or ACOX1. PMID 17603022, 1774065, 3597357, 6240978, 7876265.
- H2O + NAD+ + CoA + FAD + Lauroyl Coenzyme A -> H+ + NADH + Acetyl Coenzyme A + FADH2 + Decanoyl Coenzyme A (N-C10:0 Coenzyme A) in the mitochondrion. Fatty Acid Beta Oxidation (C12->C10), Mitochondrial, encoded by ACADM and ECHS1 and HADH and ACAA2. PMID 20195903, 20490924. mitochondrial beta oxidation.
- Ubiquinone-10 + Decanoyl Coenzyme A (N-C10:0 Coenzyme A) -> Ubiquinol-10 + Trans-Dec-2-Enoyl Coenzyme A in the mitochondrion. Acyl-CoA Oxidase (EC 1.3.3.6), encoded by ACOX3 or ACOX1. PMID 17603022, 1774065, 3597357, 6240978, 7876265.
- H2O + FAD + Decanoyl Coenzyme A (N-C10:0 Coenzyme A) -> FADH2 + (S)-3-Hydroxydecanoyl Coenzyme A in the mitochondrion. Fatty Acid Beta Oxidation (C10->Ohc10), Mitochondrial, encoded by ACADM and ECHS1. PMID 1730577, 1912723, 7318031.
- (S)-3-Hydroxydecanoyl Coenzyme A [mitochondrion] <-> (S)-3-Hydroxydecanoyl Coenzyme A [cytosol]. Transport of (S)-3-Hydroxydecanoyl Coenzyme A from Mitochondria into the Cytosol, encoded by DBI. PMID 20511713, 11859412, 16908521, 8001684. acyl coA binding protein is localized in cytosol, nucelus, golgi, E.R., mitochondrial inter memebrane space. In mitochondria its released when the integrity of the organelle is compromised. It has wide role in lipid metabolism, also acts as a coA transporter between different cellular compartments. can transport accumulated acyl coAs from cutosol into mitochondria for beta oxidation or into cytosol for either transport into other compartemnts or for elliciting signalling cascades.
- H2O + NAD+ + CoA + FAD + Decanoyl Coenzyme A (N-C10:0 Coenzyme A) -> H+ + NADH + Acetyl Coenzyme A + FADH2 + Octanoyl Coenzyme A (N-C8:0 Coenzyme A) in the mitochondrion. Fatty Acid Beta Oxidation (C10->C8), Mitochondrial, encoded by ACADM and ECHS1 and HADH and ACAA2. PMID 20195903, 20490924. mitochondrial beta oxidation.
- FAD + Decanoyl Coenzyme A (N-C10:0 Coenzyme A) -> FADH2 + Trans-Dec-2-Enoyl Coenzyme A in the mitochondrion. Medium-Chain Acyl Coenzyme A Dehydrogenase (EC 1.3.8.7, 1.3.99.-), encoded by ACADM or ACAD9. PMID 13295225, 3597357.
- H2O + FAD + Lauroyl Coenzyme A -> FADH2 + (S)-3-Hydroxydodecanoyl Coenzyme A in the mitochondrion. Fatty Acid Beta Oxidation (C12->Ohc12), Mitochondrial, encoded by ACADM and ECHS1. PMID 1730577.
- (S)-3-Hydroxydodecanoyl Coenzyme A [mitochondrion] <-> (S)-3-Hydroxydodecanoyl Coenzyme A [cytosol]. Transport of (S)-3-Hydroxydodecanoyl Coenzyme A from Mitochondria into the Cytosol, encoded by DBI. PMID 20511713, 11859412, 16908521, 8001684. acyl coA binding protein is localized in cytosol, nucelus, golgi, E.R., mitochondrial inter memebrane space. In mitochondria its released when the integrity of the organelle is compromised. It has wide role in lipid metabolism, also acts as a coA transporter between different cellular compartments. can transport accumulated acyl coAs from cutosol into mitochondria for beta oxidation or into cytosol for either transport into other compartemnts or for elliciting signalling cascades.
- FAD + Lauroyl Coenzyme A -> FADH2 + Trans-Dodec-2-Enoyl Coenzyme A in the mitochondrion. Medium-Chain Acyl Coenzyme A Dehydrogenase (EC 1.3.8.7, 1.3.8.8, 1.3.8.9, 1.3.99.-), encoded by ACADVL or ACADL or ACADM or ACAD9. PMID 13295225, 1540149.
- (S)-3-Hydroxytetradecanoyl Coenzyme A [mitochondrion] <-> (S)-3-Hydroxytetradecanoyl Coenzyme A [cytosol]. Transport of (S)-3-Hydroxytetradecanoyl Coenzyme A from Mitochondria into the Cytosol, encoded by DBI. PMID 20511713, 11859412, 16908521, 8001684. acyl coA binding protein is localized in cytosol, nucelus, golgi, E.R., mitochondrial inter memebrane space. In mitochondria its released when the integrity of the organelle is compromised. It has wide role in lipid metabolism, also acts as a coA transporter between different cellular compartments. can transport accumulated acyl coAs from cutosol into mitochondria for beta oxidation or into cytosol for either transport into other compartemnts or for elliciting signalling cascades.
- Ubiquinone-10 + Myristoyl Coenzyme A -> Ubiquinol-10 + (2E)-Tetradecenoyl Coenzyme A in the mitochondrion. Acyl-CoA Oxidase (EC 1.3.3.6), encoded by ACOX3 or ACOX1. PMID 17603022, 1774065, 3597357, 6240978, 7876265.
- H2O + NAD+ + CoA + FAD + Myristoyl Coenzyme A -> H+ + NADH + Acetyl Coenzyme A + FADH2 + Lauroyl Coenzyme A in the mitochondrion. Fatty Acid Beta Oxidation (C14->C12), Mitochondrial, encoded by ACADVL and HADHA and HADHB. PMID 20195903, 20490924. mitochondrial beta oxidation.
- H2O + FAD + Myristoyl Coenzyme A -> FADH2 + (S)-3-Hydroxytetradecanoyl Coenzyme A in the mitochondrion. Fatty Acid Beta Oxidation (C14->C14Oh), Mitochondrial, encoded by ACADVL and HADHA. PMID 11427448.
- FAD + Myristoyl Coenzyme A -> FADH2 + (2E)-Tetradecenoyl Coenzyme A in the mitochondrion. Medium-Chain Acyl Coenzyme A Dehydrogenase (EC 1.3.8.7, 1.3.8.8, 1.3.8.9, 1.3.99.-), encoded by ACADVL or ACADL or ACADM or ACAD9. PMID 13295225, 1540149.
- 9 H2O + 9 NAD+ + 9 CoA + 4 FAD + Eicosa-5,8,11,14,17-All-Cis-Pentaenoyl Coenzyme A -> 9 H+ + 9 NADH + 10 Acetyl Coenzyme A + 4 FADH2 in the mitochondrion. Enoyl Coenzyme A Hydratase (EC 4.2.1.17, 1.1.1.35, 1.1.1.211, 1.3.8.7, 1.3.8.8, 1.3.8.9, 2.3.1.16), encoded by ACAA1 or HSD17B10 or ACADVL or HADHA or ACADL or ACADM or ECHS1 or HADHB or HADH or ACAA2 or ACAD9.
- H2O + NAD+ + CoA + FAD + Stearidonoyl Coenzyme A -> H+ + NADH + Acetyl Coenzyme A + FADH2 + 4,7,10,13-Hexadecatetraenoyl Coenzyme A in the mitochondrion. Fatty Acid Beta Oxidation (C18:4->C16:4), Mitochondrial, encoded by ACADVL and HADHA and HADHB. PMID 20195903, 20490924.
- FAD + 4,7,10,13-Hexadecatetraenoyl Coenzyme A -> FADH2 + 2,4,7,10,13-Hexadecapentaenoyl Coenzyme A in the mitochondrion. Fatty Acid Beta Oxidation (C16:4->C16:5), Mitochondrial, encoded by ACADVL. acyl coA dehydrogenase
- H+ + NADPH + 2,4,7,10,13-Hexadecapentaenoyl Coenzyme A -> NADP+ + 3,7,10,13-Hexadecatetraenoyl Coenzyme A in the mitochondrion. Fatty Acid Beta Oxidation (C16:5->C16:4), Mitochondrial, encoded by DECR1. PMID 7818482. 2,4-dienoyl coA reductase
- 3,7,10,13-Hexadecatetraenoyl Coenzyme A -> 2,7,10,13-Hexadecatetraenoyl Coenzyme A in the mitochondrion. Isomerization (C16:4), Mitochondrial, encoded by ECI1. cis-delta3->trans-delta2 isomerase
- H2O + NAD+ + CoA + 2,7,10,13-Hexadecatetraenoyl Coenzyme A -> H+ + NADH + Acetyl Coenzyme A + 5,8,11-Tetradecatrienoyl Coenzyme A in the mitochondrion. Fatty Acid Beta Oxidation (C16:4->C14:3), Mitochondrial, encoded by HADHA and HADHB. PMID 20195903, 20490924. beta oxidation
- H2O + NAD+ + CoA + FAD + 5,8,11-Tetradecatrienoyl Coenzyme A -> H+ + NADH + Acetyl Coenzyme A + FADH2 + 3,6,9-Dodecatrienoyl Coenzyme A in the mitochondrion. Fatty Acid Beta Oxidation (C14:3->C12:3), Mitochondrial, encoded by ACADVL and HADHA and HADHB. PMID 20195903, 20490924.
- 3,6,9-Dodecatrienoyl Coenzyme A -> 2,6,9-Dodecatrienoyl Coenzyme A in the mitochondrion. Isomerization (C12:3), Mitochondrial, encoded by ECI1. cis-delta3->trans-delta2 isomerase
- H2O + NAD+ + CoA + 2,6,9-Dodecatrienoyl Coenzyme A -> H+ + NADH + Acetyl Coenzyme A + 4,7-Decadienoyl Coenzyme A in the mitochondrion. Fatty Acid Beta Oxidation (C12:3->C10:2), Mitochondrial, encoded by ECHS1 and HADH and ACAA2. PMID 20195903, 20490924.
- FAD + 4,7-Decadienoyl Coenzyme A -> FADH2 + 2,4,7-Decatrienoyl Coenzyme A in the mitochondrion. Fatty Acid Beta Oxidation (C10:2->C10:3), Mitochondrial, encoded by ACADM. PMID 15337167.
- H+ + NADPH + 2,4,7-Decatrienoyl Coenzyme A -> NADP+ + 3,7-Decadienoyl Coenzyme A in the mitochondrion. Fatty Acid Beta Oxidation (C10:3->C10:2), Mitochondrial, encoded by DECR1. PMID 7818482. 2,4-dienoyl coA reductase
- 3,7-Decadienoyl Coenzyme A -> 2,7-Decadienoyl Coenzyme A in the mitochondrion. Isomerization (C10:2), Mitochondrial, encoded by ECI1. cis-delta3->trans-delta2 isomerase
- H2O + NAD+ + CoA + 2,7-Decadienoyl Coenzyme A -> H+ + NADH + Acetyl Coenzyme A + 5-Octenoyl Coenzyme A in the mitochondrion. Fatty Acid Beta Oxidation (C10:2->C8:1), Mitochondrial, encoded by ECHS1 and HADH and ACAA2. PMID 20195903, 20490924.
- H2O + NAD+ + CoA + FAD + 5-Octenoyl Coenzyme A -> H+ + NADH + Acetyl Coenzyme A + FADH2 + 3-Hexenoyl Coenzyme A in the mitochondrion. Fatty Acid Beta Oxidation (C8:1->C6:1), Mitochondrial, encoded by ACADM and ECHS1 and HADH and ACAA2. PMID 20195903, 20490924.
- 3-Hexenoyl Coenzyme A -> Trans-Hex-2-Enoyl Coenzyme A in the mitochondrion. Isomerization (C6:1), Mitochondrial, encoded by ECI1. cis-delta3->trans-delta2 isomerase
- 8 H2O + 8 NAD+ + 8 CoA + 4 FAD + Stearidonoyl Coenzyme A -> 8 H+ + 8 NADH + 9 Acetyl Coenzyme A + 4 FADH2 in the mitochondrion. Enoyl Coenzyme A Hydratase (EC 4.2.1.17, 1.1.1.35, 1.1.1.211, 1.3.8.7, 1.3.8.8, 1.3.8.9, 2.3.1.16), encoded by ACAA1 or HSD17B10 or ACADVL or HADHA or ACADL or ACADM or ECHS1 or HADHB or HADH or ACAA2 or ACAD9.
- 6 H2O + 6 NAD+ + 6 CoA + 6 FAD + Pentadecanoyl Coenzyme A -> 6 H+ + 6 NADH + 6 Acetyl Coenzyme A + Propanoyl Coenzyme A + 6 FADH2 in the mitochondrion. Beta Oxidation of Long Chain Fatty Acid (Odd Chain) (EC 1.3.99.3), encoded by ACADS or ACADM. PMID 2565344. by extension from even chain lumped FAO - should double-check stoich in future NJ
- CoA + 3-Oxo-(2S)-Methylisocapryloyl Coenzyme A <-> Propanoyl Coenzyme A + 4-Methyl-Pentanoyl Coenzyme A in the mitochondrion. Acetyl Coenzyme A C-Acyltransferase (EC 2.3.1.16), encoded by ACAA2 or HADHB or HADHA. PMID 10407780, 9469587, 9819701.
- FAD + 4-Methyl-Pentanoyl Coenzyme A <-> FADH2 + 4-Methyl-Trans-2-Pentenoyl Coenzyme A in the mitochondrion. RE3186M (EC 1.3.99.3), encoded by ACADM or ACADL or ACADSB. PMID 10407780, 9469587, 9819701.
- H2O + 4-Methyl-Trans-2-Pentenoyl Coenzyme A <-> 3(S)-Hydroxy-4-Methyl-Pentanoyl Coenzyme A in the mitochondrion. Enoyl Coenzyme A Hydratase (EC 4.2.1.17), encoded by ECHS1 or HADHA or EHHADH or HADHB. PMID 10407780, 9469587, 9819701.
- NAD+ + 3(S)-Hydroxy-4-Methyl-Pentanoyl Coenzyme A <-> H+ + NADH + 3-Oxo-4-Methyl-Pentanoyl Coenzyme A in the mitochondrion. 3-Hydroxyacyl Coenzyme A Dehydrogenase (EC 1.1.1.35), encoded by HADHA or HSD17B4 or EHHADH or HADH or HSD17B10 or HADHB. PMID 10407780, 9469587, 9819701.
- H2O + NAD+ + CoA + FAD + Pentadecanoyl Coenzyme A -> H+ + NADH + Acetyl Coenzyme A + FADH2 + Tridecanoyl Coenzyme A in the mitochondrion. Fatty Acid Beta Oxidation (C15->C13), Mitochondrial, encoded by ACADVL and HADHA and HADHB. mitochondrial beta oxidation of odd chain fatty acids.
- H2O + NAD+ + CoA + FAD + Tridecanoyl Coenzyme A -> H+ + NADH + Acetyl Coenzyme A + FADH2 + Undecanoyl Coenzyme A in the mitochondrion. Fatty Acid Beta Oxidation (C13->C11), Mitochondrial, encoded by ACADVL and HADHA and HADHB. mitochondrial beta oxidation of odd chain fatty acids.
- H2O + NAD+ + CoA + FAD + Undecanoyl Coenzyme A -> H+ + NADH + Acetyl Coenzyme A + FADH2 + Nonanoyl Coenzyme A in the mitochondrion. Fatty Acid Beta Oxidation (C11->C9), Mitochondrial, encoded by ACADM and ECHS1 and HADH and ACAA2. mitochondrial beta oxidation of odd chain fatty acids.
- H2O + NAD+ + CoA + FAD + Nonanoyl Coenzyme A -> H+ + NADH + Acetyl Coenzyme A + FADH2 + Heptanoyl Coenzyme A in the mitochondrion. Fatty Acid Beta Oxidation (C9->C7), Mitochondrial, encoded by ACADM and ECHS1 and HADH and ACAA2. mitochondrial beta oxidation of odd chain fatty acids.
- H2O + NAD+ + CoA + FAD + Heptanoyl Coenzyme A -> H+ + NADH + Acetyl Coenzyme A + FADH2 + Pentanoyl Coenzyme A in the mitochondrion. Fatty Acid Beta Oxidation (C7->C5), Mitochondrial, encoded by ACADM and ECHS1 and HADH and ACAA2. mitochondrial beta oxidation of odd chain fatty acids.
- H2O + NAD+ + CoA + FAD + Pentanoyl Coenzyme A -> H+ + NADH + Acetyl Coenzyme A + Propanoyl Coenzyme A + FADH2 in the mitochondrion. Fatty Acid Beta Oxidation (C5->C3), Mitochondrial, encoded by ACADS and ECHS1 and HADH and ACAA2. mitochondrial beta oxidation of odd chain fatty acids.
- FAD + Pentadecanoyl Coenzyme A -> FADH2 + (2E)-Pentadecenoyl Coenzyme A in the mitochondrion. Medium-Chain Acyl Coenzyme A Dehydrogenase (EC 1.3.8.7, 1.3.8.8, 1.3.8.9, 1.3.99.-), encoded by ACADVL or ACADL or ACADM or ACAD9.
- H2O + (2E)-Pentadecenoyl Coenzyme A -> 3-Hydroxypentadecanoyl Coenzyme A in the mitochondrion. Enoyl Coenzyme A Hydratase (EC 4.2.1.17), encoded by HADHA or ECHS1.
- NAD+ + 3-Hydroxypentadecanoyl Coenzyme A -> H+ + NADH + 3-Oxopentadecanoyl Coenzyme A in the mitochondrion. 3-Hydroxyacyl Coenzyme A Dehydrogenase (EC 1.1.1.35, 1.1.1.211), encoded by HSD17B10 or HADHA or HADH.
- CoA + 3-Oxopentadecanoyl Coenzyme A -> Acetyl Coenzyme A + Tridecanoyl Coenzyme A in the mitochondrion. Acetyl Coenzyme A C-Acyltransferase (EC 2.3.1.16, 1.1.1.211), encoded by HADHA or HADHB or ACAA2.
- FAD + Tridecanoyl Coenzyme A -> FADH2 + (2E)-Tridecenoyl Coenzyme A in the mitochondrion. Medium-Chain Acyl Coenzyme A Dehydrogenase (EC 1.3.8.7, 1.3.8.8, 1.3.8.9, 1.3.99.-), encoded by ACADVL or ACADL or ACADM or ACAD9.
- H2O + (2E)-Tridecenoyl Coenzyme A -> 3-Hydroxytridecanoyl Coenzyme A in the mitochondrion. Enoyl Coenzyme A Hydratase (EC 4.2.1.17), encoded by HADHA or ECHS1.
- NAD+ + 3-Hydroxytridecanoyl Coenzyme A -> H+ + NADH + 3-Oxotridecanoyl Coenzyme A in the mitochondrion. 3-Hydroxyacyl Coenzyme A Dehydrogenase (EC 1.1.1.35, 1.1.1.211), encoded by HSD17B10 or HADHA or HADH.
- CoA + 3-Oxotridecanoyl Coenzyme A -> Acetyl Coenzyme A + Undecanoyl Coenzyme A in the mitochondrion. Acetyl Coenzyme A C-Acyltransferase (EC 2.3.1.16, 1.1.1.211), encoded by HADHA or HADHB or ACAA2.
- FAD + Undecanoyl Coenzyme A -> FADH2 + (2E)-Undecenoyl Coenzyme A in the mitochondrion. Medium-Chain Acyl Coenzyme A Dehydrogenase (EC 1.3.8.7, 1.3.99.-), encoded by ACADM or ACAD9.
- H2O + (2E)-Undecenoyl Coenzyme A -> 3-Hydroxyundecanoyl Coenzyme A in the mitochondrion. Enoyl Coenzyme A Hydratase (EC 4.2.1.17), encoded by HADHA or ECHS1.
- NAD+ + 3-Hydroxyundecanoyl Coenzyme A -> H+ + NADH + 3-Oxoundecanoyl Coenzyme A in the mitochondrion. 3-Hydroxyacyl Coenzyme A Dehydrogenase (EC 1.1.1.35, 1.1.1.211), encoded by HSD17B10 or HADHA or HADH.
- CoA + 3-Oxoundecanoyl Coenzyme A -> Acetyl Coenzyme A + Nonanoyl Coenzyme A in the mitochondrion. Acetyl Coenzyme A C-Acyltransferase (EC 2.3.1.16, 1.1.1.211), encoded by HADHA or HADHB or ACAA2.
- FAD + Nonanoyl Coenzyme A -> FADH2 + (2E)-Nonenoyl Coenzyme A in the mitochondrion. Medium-Chain Acyl Coenzyme A Dehydrogenase (EC 1.3.8.7, 1.3.99.-), encoded by ACADM or ACAD9.
- H2O + (2E)-Nonenoyl Coenzyme A -> 3-Hydroxynonanoyl Coenzyme A in the mitochondrion. Enoyl Coenzyme A Hydratase (EC 4.2.1.17), encoded by HADHA or ECHS1.
- NAD+ + 3-Hydroxynonanoyl Coenzyme A -> H+ + NADH + 3-Oxononanoyl Coenzyme A in the mitochondrion. 3-Hydroxyacyl Coenzyme A Dehydrogenase (EC 1.1.1.35, 1.1.1.211), encoded by HSD17B10 or HADHA or HADH.
- CoA + 3-Oxononanoyl Coenzyme A -> Acetyl Coenzyme A + Heptanoyl Coenzyme A in the mitochondrion. Acetyl Coenzyme A C-Acyltransferase (EC 2.3.1.16, 1.1.1.211), encoded by HADHA or HADHB or ACAA2.
- FAD + Heptanoyl Coenzyme A -> FADH2 + (2E)-Heptenoyl Coenzyme A in the mitochondrion. Medium-Chain Acyl Coenzyme A Dehydrogenase (EC 1.3.8.7, 1.3.99.-), encoded by ACADM or ACAD9.
- H2O + (2E)-Heptenoyl Coenzyme A -> 3-Hydroxyheptanoyl Coenzyme A in the mitochondrion. Enoyl Coenzyme A Hydratase (EC 4.2.1.17), encoded by HADHA or ECHS1.
- NAD+ + 3-Hydroxyheptanoyl Coenzyme A -> H+ + NADH + 3-Oxoheptanoyl Coenzyme A in the mitochondrion. 3-Hydroxyacyl Coenzyme A Dehydrogenase (EC 1.1.1.35, 1.1.1.211), encoded by HSD17B10 or HADHA or HADH.
- CoA + 3-Oxoheptanoyl Coenzyme A -> Acetyl Coenzyme A + Pentanoyl Coenzyme A in the mitochondrion. Acetyl Coenzyme A C-Acyltransferase (EC 2.3.1.16, 1.1.1.211), encoded by HADHA or HADHB or ACAA2.
- FAD + Pentanoyl Coenzyme A -> FADH2 + (2E)-Pentenoyl Coenzyme A in the mitochondrion. 2-Methyl-Branched-Chain-Enoyl Coenzyme A Reductase (EC 1.3.8.5), encoded by ACADSB.
- H2O + (2E)-Pentenoyl Coenzyme A -> 3-Hydroxypentanoyl Coenzyme A in the mitochondrion. Enoyl Coenzyme A Hydratase (EC 4.2.1.17), encoded by HADHA or ECHS1.
- NAD+ + 3-Hydroxypentanoyl Coenzyme A -> H+ + NADH + 3-Oxopentanoyl Coenzyme A in the mitochondrion. 3-Hydroxyacyl Coenzyme A Dehydrogenase (EC 1.1.1.35, 1.1.1.211), encoded by HSD17B10 or HADHA or HADH.
- CoA + 3-Oxopentanoyl Coenzyme A -> Acetyl Coenzyme A + Propanoyl Coenzyme A in the mitochondrion. Acetyl Coenzyme A C-Acyltransferase (EC 2.3.1.16, 1.1.1.211), encoded by HADHA or HADHB or ACAA2.
- 5 H2O + 2 Oxygen + 5 NAD+ + 5 CoA + Gamma-Linolenoyl Coenzyme A -> 5 H+ + 5 NADH + 5 Acetyl Coenzyme A + 2 Hydrogen Peroxide + Octanoyl Coenzyme A (N-C8:0 Coenzyme A) in the mitochondrion. Beta Oxidation of Fatty Acid (EC 4.2.1.74), encoded by ACADM or ACADS. _5 rounds of beta ox, 3 degrees loss of saturation -> only 2 fad oxidized to fadh2 - in peroxisome, no fad, 1ste set of beta-ox is by acyl-coa oxidase (passes electrons directly to o2 -> h2o2) peroxisomal (very long chain FA) c18:3,n-6 -> c8:0, 4 step FAO lumped for 2 rounds  also includes EC 1.1.1.35, 1.1.1.211, 1.3.3.6, 4.2.1.17, 4.2.1.74 NJ
- H2O + NAD+ + CoA + FAD + Gamma-Linolenoyl Coenzyme A -> H+ + NADH + Acetyl Coenzyme A + FADH2 + 4,7,10-Hexadecatrienoyl Coenzyme A in the mitochondrion. Fatty Acid Beta Oxidation (C18:3->C16:3), Mitochondrial, encoded by ACADVL and HADHA and HADHB. PMID 20195903, 20490924.
- FAD + 4,7,10-Hexadecatrienoyl Coenzyme A -> FADH2 + 2,4,7,10-Hexadecatetraenoyl Coenzyme A in the mitochondrion. Fatty Acid Beta Oxidation (C16:3->C16:4), Mitochondrial, encoded by ACADVL.
- H+ + NADPH + 2,4,7,10-Hexadecatetraenoyl Coenzyme A -> NADP+ + 3,7,10-Hexadecatrienoyl Coenzyme A in the mitochondrion. Fatty Acid Beta Oxidation (C16:4->C16:3), Mitochondrial, encoded by DECR1. PMID 7818482.
- 3,7,10-Hexadecatrienoyl Coenzyme A -> 2,7,10-Hexadecatrienoyl Coenzyme A in the mitochondrion. Isomerization (C16:3), Mitochondrial, encoded by ECI1.
- H2O + NAD+ + CoA + 2,7,10-Hexadecatrienoyl Coenzyme A -> H+ + NADH + Acetyl Coenzyme A + 5,8-Tetradecadienoyl Coenzyme A in the mitochondrion. Fatty Acid Beta Oxidation (C16:3->C14:2), Mitochondrial, encoded by HADHA and HADHB. PMID 20195903, 20490924.
- H2O + NAD+ + CoA + FAD + 5,8-Tetradecadienoyl Coenzyme A -> H+ + NADH + Acetyl Coenzyme A + FADH2 + 3,6-Dodecadienoyl Coenzyme A in the mitochondrion. Fatty Acid Beta Oxidation (C14:2->C12:2), Mitochondrial, encoded by ACADVL and HADHA and HADHB. PMID 20195903, 20490924.
- 3,6-Dodecadienoyl Coenzyme A -> 2,6-Dodecadienoyl Coenzyme A in the mitochondrion. Isomerization (C12:2), Mitochondrial, encoded by ECI1. delta3-cis/trans-->delta2-trans-enoyl coA isomerase enzyme catalyzes this reaction in mitochondria.
- H2O + NAD+ + CoA + 2,6-Dodecadienoyl Coenzyme A -> H+ + NADH + Acetyl Coenzyme A + 4-Decenoyl Coenzyme A in the mitochondrion. Fatty Acid Beta Oxidation (C12:2->C10:1), Mitochondrial, encoded by ECHS1 and HADH and ACAA2. PMID 20195903, 20490924. one cycle of beta oxidation occurs in mitochondria
- FAD + 4-Decenoyl Coenzyme A -> FADH2 + 2,4-Decadienoyl Coenzyme A in the mitochondrion. Fatty Acid Beta Oxidation (C10:1->C10:2), Mitochondrial, encoded by ACOX1 or ACADM. PMID 15337167. acyl coA dehydrogenase enzyme catalyzes this reaction in  mitochondria.first step of beta oxidation
- H+ + NADH + 2,4-Decadienoyl Coenzyme A -> NAD+ + 3-Decenoyl Coenzyme A in the mitochondrion. 2, 4-Dienoyl Coenzyme A Reductase (NADPH) (EC 1.3.1.34), encoded by DECR1 or DECR2. PMID 7775433, 11356164.
- 5 H2O + 5 NAD+ + 5 CoA + 2 FAD + Alpha-Linolenoyl Coenzyme A -> 5 H+ + 5 NADH + 5 Acetyl Coenzyme A + 2 FADH2 + Octanoyl Coenzyme A (N-C8:0 Coenzyme A) in the mitochondrion. Beta Oxidation of Fatty Acid (EC 4.2.1.74), encoded by ACADM or ACADS. c18:3, n-3 -> c8:0 - 5 rounds of beta ox, lose 3 degrees of unsat - only 2 fad oxidized 4 step FAO lumped also includes EC 1.1.1.35, 1.1.1.211, 1.3.3.6, 4.2.1.17, 4.2.1.74 NJ
- H2O + NAD+ + CoA + FAD + Alpha-Linolenoyl Coenzyme A -> H+ + NADH + Acetyl Coenzyme A + FADH2 + 7,10,13-Hexadecatrienoyl Coenzyme A in the mitochondrion. Fatty Acid Beta Oxidation (C18:3->C16:3), Mitochondrial, encoded by ACADVL and HADHA and HADHB. PMID 20195903, 20490924. mitochondrial beta oxidation
- H2O + NAD+ + CoA + FAD + 7,10,13-Hexadecatrienoyl Coenzyme A -> H+ + NADH + Acetyl Coenzyme A + FADH2 + 5,8,11-Tetradecatrienoyl Coenzyme A in the mitochondrion. Fatty Acid Beta Oxidation (C16:3->C14:3), Mitochondrial, encoded by ACADVL and HADHA and HADHB. PMID 20195903, 20490924.
- H2O + 7,10,13-Hexadecatrienoyl Coenzyme A -> H+ + CoA + (Z,Z,Z)-7,10,13-Hexadecatrienoic Acid in the mitochondrion. Hydrolysis of 7, 10, 13-Hexadecatrienoylcoa to 7, 10, 13-Hexadecatrienoic Acid (EC 3.1.2.2), encoded by ACOT2 or ACOT7 or ACOT8 or ACOT13. PMID 11755680. Acyl-CoA thioesterases are a group of enzymes that catalyze the hydrolysis of acyl-CoAs to the free fatty acid and coenzyme A (CoASH), providing the potential to regulate intracellular levels of acyl-CoAs, free fatty acids and CoASH. These enzymes are localized in almost all cellular compartments such as endoplasmic reticulum, cytosol, mitochondrial and peroxisomes. Acyl-CoA thioesterases are highly regulated by peroxisome proliferator-activated receptors (PPARs), and other nutritional factors, which has led to the conclusion that they are involved in lipid metabolism. Cellular locations of th
- 8 H2O + 8 NAD+ + 8 CoA + 5 FAD + Alpha-Linolenoyl Coenzyme A -> 8 H+ + 8 NADH + 9 Acetyl Coenzyme A + 5 FADH2 in the mitochondrion. Enoyl Coenzyme A Hydratase (EC 4.2.1.17, 1.1.1.35, 1.1.1.211, 1.3.8.7, 1.3.8.8, 1.3.8.9, 2.3.1.16), encoded by ACAA1 or HSD17B10 or ACADVL or HADHA or ACADL or ACADM or ECHS1 or HADHB or HADH or ACAA2 or ACAD9.
- 5 H2O + 5 NAD+ + 5 CoA + 3 FAD + Linoleic Coenzyme A -> 5 H+ + 5 NADH + 5 Acetyl Coenzyme A + 3 FADH2 + Octanoyl Coenzyme A (N-C8:0 Coenzyme A) in the mitochondrion. Beta Oxidation of Fatty Acid (EC 4.2.1.74), encoded by ACADM or ACADS. c18:2,n-6 -> c8:0 - 5 rounds of beta ox, lose 2 degrees of unsat - only 3 fad oxidized 4 step FAO lumped also includes EC 1.1.1.35, 1.1.1.211, 1.3.3.6, 4.2.1.17, 4.2.1.74 NJ
- CoA + ATP + Linoleate <-> AMP + Diphosphate + Linoleic Coenzyme A in the mitochondrion. Long-Chain-Fatty-Acid- Coenzyme A Ligase (EC 6.2.1.3), encoded by ACSL4 or ACSL3 or ACSL1 or ACSL5 or ACSL6. PMID 10479480, 10675551, 11707336, 9784915. IT - fixed proton
- FAD + Linoleic Coenzyme A <-> FADH2 + Trans,Cis,Cis-2,9,12-Octadecatrienoyl Coenzyme A in the mitochondrion. RE1516M (EC 1.3.99.13), encoded by ACADL or ACOX1. PMID 10407780, 11356167, 8973539.
- H2O + Trans,Cis,Cis-2,9,12-Octadecatrienoyl Coenzyme A <-> (3S)-3-Hydroxylinoleoyl Coenzyme A in the mitochondrion. Enoyl Coenzyme A Hydratase (EC 4.2.1.17), encoded by ECHS1 or HADHA or EHHADH or HADHB. PMID 10407780, 7923814, 9568246, 9920399.
- NAD+ + (3S)-3-Hydroxylinoleoyl Coenzyme A -> H+ + NADH + 3-Oxolinoleoyl Coenzyme A in the mitochondrion. 3-Hydroxyacyl Coenzyme A Dehydrogenase (EC 1.1.1.35), encoded by HADHA or HSD17B4 or EHHADH or HADH or HSD17B10 or HADHB. PMID 7846063.
- H2O + NAD+ + CoA + FAD + Linoleic Coenzyme A -> H+ + NADH + Acetyl Coenzyme A + FADH2 + 7,10-Hexadecadienoyl Coenzyme A in the mitochondrion. Fatty Acid Beta Oxidation (C18:2->C16:2), Mitochondrial, encoded by ACADVL and HADHA and HADHB. "the dehydrogenase action can also be catalyzed by ACAD9 gene(Biochemical and Biophysical Research Communications,Volume 297, Issue 4, 4 October 2002, Pages 1033-1042)."
- H2O + NAD+ + CoA + FAD + 7,10-Hexadecadienoyl Coenzyme A -> H+ + NADH + Acetyl Coenzyme A + FADH2 + 5,8-Tetradecadienoyl Coenzyme A in the mitochondrion. Fatty Acid Beta Oxidation (C16:2->C14:2), Mitochondrial, encoded by ACADVL and HADHA and HADHB. PMID 20195903, 20490924.
- H2O + FAD + Linoleic Coenzyme A -> FADH2 + 3-Hydroxyoctadecadienoyl Coenzyme A in the mitochondrion. Fatty Acid Beta Oxidation (C18:2->C18:2Oh), Mitochondrial, encoded by ACADVL and HADHA. PMID 9510849.
- 3-Hydroxyoctadecadienoyl Coenzyme A [mitochondrion] <-> 3-Hydroxyoctadecadienoyl Coenzyme A [cytosol]. Transport of 3-Hydroxyoctadecadienoyl Coenzyme A from Mitochondria into Cytosol, encoded by DBI. PMID 20511713, 11859412, 16908521, 8001684. acyl coA binding protein is localized in cytosol, nucelus, golgi, E.R., mitochondrial inter memebrane space. In mitochondria its released when the integrity of the organelle is compromised. It has wide role in lipid metabolism, also acts as a coA transporter between different cellular compartments. can transport accumulated acyl coAs from cutosol into mitochondria for beta oxidation or into cytosol for either transport into other compartemnts or for elliciting signalling cascades.
- 5 H2O + 5 NAD+ + 5 CoA + 3 FAD + (6Z,9Z)-Octadecadienoyl Coenzyme A -> 5 H+ + 5 NADH + 5 Acetyl Coenzyme A + 3 FADH2 + Octanoyl Coenzyme A (N-C8:0 Coenzyme A) in the mitochondrion. Beta Oxidation of Fatty Acid (EC 4.2.1.74), encoded by ACADM or ACADS. c18:2, transe -> c8:0 - 5 rounds of beta ox, lose 2 degrees of unsat - only 3 fad oxidized 4 step FAO lumped also includes EC 1.1.1.35, 1.1.1.211, 1.3.3.6, 4.2.1.17, 4.2.1.74 NJ
- H2O + NAD+ + CoA + FAD + (6Z,9Z)-Octadecadienoyl Coenzyme A -> H+ + NADH + Acetyl Coenzyme A + FADH2 + Trans7,10-Hexadecadienoyl Coenzyme A in the mitochondrion. Fatty Acid Beta Oxidation Trans (C18:2->C16:2), Mitochondrial, encoded by ACADVL and HADHA and HADHB. PMID 20195903, 20490924. mitochondrial beta oxidation
- H2O + FAD + Trans7,10-Hexadecadienoyl Coenzyme A -> FADH2 + 3-Hydroxy Trans7,10-Hexadecadienoyl Coenzyme A in the mitochondrion. Fatty Acid Beta Oxidation (C16:2->C16:2Oh), Mitochondrial, encoded by ACADVL and HADHA. PMID 21281499.
- 3-Hydroxy Trans7,10-Hexadecadienoyl Coenzyme A [mitochondrion] <-> 3-Hydroxy Trans7,10-Hexadecadienoyl Coenzyme A [cytosol]. Transport of 3-Hydroxy Trans7, 10-Hexadecadienoylcoa from Mitochondria into Cytosol, encoded by DBI. PMID 20511713, 11859412, 16908521, 8001684. acyl coA binding protein is localized in cytosol, nucelus, golgi, E.R., mitochondrial inter memebrane space. In mitochondria its released when the integrity of the organelle is compromised. It has wide role in lipid metabolism, also acts as a coA transporter between different cellular compartments. can transport accumulated acyl coAs from cutosol into mitochondria for beta oxidation or into cytosol for either transport into other compartemnts or for elliciting signalling cascades.
- H2O + NAD+ + CoA + FAD + Trans7,10-Hexadecadienoyl Coenzyme A -> H+ + NADH + Acetyl Coenzyme A + FADH2 + Trans5,8Tetradecadienoyl Coenzyme A in the mitochondrion. Fatty Acid Beta Oxidation Trans (C16:2->C14:2), Mitochondrial, encoded by ACADVL and HADHA and HADHB. PMID 20195903, 20490924. mitochondrial beta oxidation
- H2O + FAD + Trans5,8Tetradecadienoyl Coenzyme A -> FADH2 + 3-Hydroxy Trans5,8Tetradecadienoyl Coenzyme A in the mitochondrion. Fatty Acid Beta Oxidation (C14:2->C14:2Oh), Mitochondrial, encoded by ACADVL and HADHA. PMID 21281499.
- 3-Hydroxy Trans5,8Tetradecadienoyl Coenzyme A [mitochondrion] <-> 3-Hydroxy Trans5,8Tetradecadienoyl Coenzyme A [cytosol]. Transport of 3-Hydroxytetradeca Dienoyl Coenzyme A from Mitochondria into Cytosol, encoded by DBI. PMID 20511713, 11859412, 16908521, 8001684. acyl coA binding protein is localized in cytosol, nucelus, golgi, E.R., mitochondrial inter memebrane space. In mitochondria its released when the integrity of the organelle is compromised. It has wide role in lipid metabolism, also acts as a coA transporter between different cellular compartments. can transport accumulated acyl coAs from cutosol into mitochondria for beta oxidation or into cytosol for either transport into other compartemnts or for elliciting signalling cascades.
- H2O + NAD+ + CoA + FAD + Trans5,8Tetradecadienoyl Coenzyme A -> H+ + NADH + Acetyl Coenzyme A + FADH2 + Trans3,6Dodecadienoyl Coenzyme A in the mitochondrion. Fatty Acid Beta Oxidation Trans (C14:2->C12:2), Mitochondrial, encoded by ACADVL and HADHA and HADHB. PMID 20195903, 20490924. mitochondrial beta oxidation
- Trans3,6Dodecadienoyl Coenzyme A -> Trans2,6Dodecadienoyl Coenzyme A in the mitochondrion. Isomerization Trans (C12:2), Mitochondrial, encoded by ECI1. cis-delta3->trans-delta2 isomerase
- H2O + NAD+ + CoA + Trans2,6Dodecadienoyl Coenzyme A -> H+ + NADH + Acetyl Coenzyme A + Trans4Decenoyl Coenzyme A in the mitochondrion. Fatty Acid Beta Oxidation Trans (C12:2->C10:1), Mitochondrial, encoded by ECHS1 and HADH and ACAA2. PMID 20195903, 20490924. mitochondrial beta oxidation
- FAD + Trans4Decenoyl Coenzyme A -> FADH2 + Cis2Trans4Decadienoyl Coenzyme A in the mitochondrion. Fatty Acid Beta Oxidation Trans (C10:1->C10:2), Mitochondrial, encoded by ACADM. PMID 15337167. first cycle of mitochondrial beta oxidation.
- H+ + NADPH + Cis2Trans4Decadienoyl Coenzyme A -> NADP+ + 3-Decenoyl Coenzyme A in the mitochondrion. Fatty Acid Beta Oxidation Trans (C10:2->C10:1), Mitochondrial, encoded by DECR1. PMID 7818482. 2,4-dienoyl coA reductase
- H2O + Trans7,10-Hexadecadienoyl Coenzyme A -> H+ + CoA + 7Z,10Z-Hexadecadienoic Acid in the mitochondrion. Hydrolysis of Trans7, 10-Hexadecadienoylcoa to 7Z, 10Z-Hexadecadienoic Acid (EC 3.1.2.2), encoded by ACOT2 or ACOT7 or ACOT8 or ACOT13. PMID 11755680. Acyl-CoA thioesterases are a group of enzymes that catalyze the hydrolysis of acyl-CoAs to the free fatty acid and coenzyme A (CoASH), providing the potential to regulate intracellular levels of acyl-CoAs, free fatty acids and CoASH. These enzymes are localized in almost all cellular compartments such as endoplasmic reticulum, cytosol, mitochondrial and peroxisomes. Acyl-CoA thioesterases are highly regulated by peroxisome proliferator-activated receptors (PPARs), and other nutritional factors, which has led to the conclusion that they are involved in lipid metabolism. Cellular locations of th
- 8 H2O + 8 NAD+ + 8 CoA + 6 FAD + (6Z,9Z)-Octadecadienoyl Coenzyme A -> 8 H+ + 8 NADH + 9 Acetyl Coenzyme A + 6 FADH2 in the mitochondrion. Enoyl Coenzyme A Hydratase (EC 4.2.1.17, 1.1.1.35, 1.1.1.211, 1.3.8.7, 1.3.8.8, 1.3.8.9, 2.3.1.16), encoded by ACAA1 or HSD17B10 or ACADVL or HADHA or ACADL or ACADM or ECHS1 or HADHB or HADH or ACAA2 or ACAD9.
- 7 H2O + 7 NAD+ + 7 CoA + 7 FAD + Heptadecanoyl Coenzyme A -> 7 H+ + 7 NADH + 7 Acetyl Coenzyme A + Propanoyl Coenzyme A + 7 FADH2 in the mitochondrion. Beta Oxidation of Long Chain Fatty Acid (Odd Chain) (EC 1.3.99.3), encoded by ACADM. PMID 2565344. by extension from even chain lumped FAO - should double-check stoich in future NJ
- H2O + NAD+ + CoA + FAD + Heptadecanoyl Coenzyme A -> H+ + NADH + Acetyl Coenzyme A + FADH2 + Pentadecanoyl Coenzyme A in the mitochondrion. Fatty Acid Beta Oxidation (C17->C15), Mitochondrial, encoded by ACADVL and HADHA and HADHB. mitochondrial beta oxidation of odd chain fatty acids.after this it follows reaction no.80 untill the production of propanoyl coA,which after conversion to succinyl coA,enters TCA.
- FAD + Heptadecanoyl Coenzyme A -> FADH2 + Trans-Delta-2-Heptadecanoyl Coenzyme A in the mitochondrion. Dehydrogenation of Heptadecanoyl Coa (EC 1.3.8.8), encoded by ACADL. beta oxidation of odd chain fatty acid by long chain acyl coA dehydrogenase
- H2O + Trans-Delta-2-Heptadecanoyl Coenzyme A -> H+ + CoA + Trans-Delta-2-Heptadecanoic Acid in the mitochondrion. Hydrolysis of Heptadecenoyl Coa (EC 3.1.2.2), encoded by ACOT2 or ACOT7 or ACOT8 or ACOT13. PMID 11755680. Acyl-CoA thioesterases are a group of enzymes that catalyze the hydrolysis of acyl-CoAs to the free fatty acid and coenzyme A (CoASH), providing the potential to regulate intracellular levels of acyl-CoAs, free fatty acids and CoASH. These enzymes are localized in almost all cellular compartments such as endoplasmic reticulum, cytosol, mitochondrial and peroxisomes. Acyl-CoA thioesterases are highly regulated by peroxisome proliferator-activated receptors (PPARs), and other nutritional factors, which has led to the conclusion that they are involved in lipid metabolism. Cellular locations of th
- FAD + Heptadecanoyl Coenzyme A -> FADH2 + (2E)-Heptadecenoyl Coenzyme A in the mitochondrion. Medium-Chain Acyl Coenzyme A Dehydrogenase (EC 1.3.8.7, 1.3.8.8, 1.3.8.9, 1.3.99.-), encoded by ACADVL or ACADL or ACADM or ACAD9.
- H2O + (2E)-Heptadecenoyl Coenzyme A -> 3-Hydroxyheptadecanoyl Coenzyme A in the mitochondrion. Enoyl Coenzyme A Hydratase (EC 4.2.1.17), encoded by HADHA or ECHS1.
- NAD+ + 3-Hydroxyheptadecanoyl Coenzyme A -> H+ + NADH + 3-Oxoheptadecanoyl Coenzyme A in the mitochondrion. 3-Hydroxyacyl Coenzyme A Dehydrogenase (EC 1.1.1.35, 1.1.1.211), encoded by HSD17B10 or HADHA or HADH.
- CoA + 3-Oxoheptadecanoyl Coenzyme A -> Acetyl Coenzyme A + Pentadecanoyl Coenzyme A in the mitochondrion. Acetyl Coenzyme A C-Acyltransferase (EC 2.3.1.16, 1.1.1.211), encoded by HADHA or HADHB or ACAA2.
- 5 H2O + 5 NAD+ + 5 CoA + 4 FAD + (2E)-Octadecenoyl Coenzyme A -> 5 H+ + 5 NADH + 5 Acetyl Coenzyme A + 4 FADH2 + Octanoyl Coenzyme A (N-C8:0 Coenzyme A) in the mitochondrion. Beta Oxidation Fatty Acid (EC 4.2.1.74), encoded by ACADS or ACADM. _5 rounds of beta ox, 1 loss of degree of unsat -> 4 fad oxidized c18:1 -> c8:0 4 step FAO lumped for 2 rounds  also includes EC 1.1.1.35, 1.1.1.211, 1.3.3.6, 4.2.1.17, 4.2.1.74 NJ
- H2O + (2E)-Octadecenoyl Coenzyme A -> 3-Hydroxyoctadecanoyl Coenzyme A in the mitochondrion. Enoyl Coenzyme A Hydratase (EC 4.2.1.17), encoded by HADHA or ECHS1.
- NAD+ + 3-Hydroxyoctadecanoyl Coenzyme A -> H+ + NADH + 3-Oxooctadecanoyl Coenzyme A in the mitochondrion. 3-Hydroxyacyl Coenzyme A Dehydrogenase (EC 1.1.1.35, 1.1.1.211), encoded by HSD17B10 or HADHA or HADH.
- CoA + 3-Oxooctadecanoyl Coenzyme A -> Acetyl Coenzyme A + Palmitoyl Coenzyme A (N-C16:0 Coenzyme A) in the mitochondrion. Acetyl Coenzyme A C-Acyltransferase (EC 2.3.1.16, 1.1.1.211), encoded by HADHA or HADHB or ACAA2.
- 7 H2O + 7 NAD+ + 7 CoA + 7 FAD + Palmitoyl Coenzyme A (N-C16:0 Coenzyme A) -> 7 H+ + 7 NADH + 8 Acetyl Coenzyme A + 7 FADH2 in the mitochondrion. Beta Oxidation of Long Chain Fatty Acid (EC 1.3.99.3), encoded by ACADM or ACADS. PMID 2565344, 3035565. TV Other enzymes: 1.3.3.6, 4.2.1.74, 4.2.1.17, 1.1.1.35, 1.1.1.211

Subsystem: Fatty acid oxidation